Pathway: adenosylcobalamin biosynthesis
Organism: Mycobacterium bovis (strain ATCC BAA-935 / AF2122/97)

Class: Cofactor biosynthesis

Member: Cobalamin biosynthesis protein CobD, gene cobD (BQ2027_MB2260C), UniProt Q7VEN1
  Location: Cell membrane; Multi-pass membrane protein
  Function: Converts cobyric acid to cobinamide by the addition of aminopropanol on the F carboxylic group.
  Evidence for the pathway: by sequence model
Member: Cobyric acid synthase, gene cobQ (BQ2027_MB0261C), UniProt P0A533
  Function: Catalyzes amidations at positions B, D, E, and G on adenosylcobyrinic A,C-diamide. NH(2) groups are provided by glutamine, and one molecule of ATP is hydrogenolyzed for each amidation (By similarity).

Sub-pathway: cob(II)yrinate a,c-diamide from precorrin-2 (aerobic route)
Step 1 of 10: Cobalamin biosynthesis protein CobIJ, gene cobIJ (BQ2027_MB2092), UniProt P66878, EC 2.1.1.130, 2.1.1.131
  precorrin-2 + S-adenosyl-L-methionine = precorrin-3A + S-adenosyl-L-homocysteine + H(+) [RHEA:16841]
  precorrin-3B + S-adenosyl-L-methionine = precorrin-4 + S-adenosyl-L-homocysteine + 3 H(+) [RHEA:12761]
Step 3 of 10: Cobalamin biosynthesis protein CobIJ, gene cobIJ (BQ2027_MB2092), UniProt P66878, EC 2.1.1.130, 2.1.1.131
  precorrin-2 + S-adenosyl-L-methionine = precorrin-3A + S-adenosyl-L-homocysteine + H(+) [RHEA:16841]
  precorrin-3B + S-adenosyl-L-methionine = precorrin-4 + S-adenosyl-L-homocysteine + 3 H(+) [RHEA:12761]
Step 8 of 10: Precorrin-8X methylmutase, gene cobH (BQ2027_MB2091), UniProt P63840, EC 5.4.99.61
  precorrin-8X + 3 H(+) = hydrogenobyrinate [RHEA:22512]
Step 9 of 10: Hydrogenobyrinate a,c-diamide synthase, gene cobB (BQ2027_MB2873C), UniProt P63836, EC 6.3.5.9
  hydrogenobyrinate + 2 L-glutamine + 2 ATP + 2 H2O = hydrogenobyrinate a,c-diamide + 2 L-glutamate + 2 ADP + 2 phosphate + 2 H(+) [RHEA:12544]
  Cofactors: Mg(2+)
  Evidence for the pathway: by sequence model

Sub-pathway: adenosylcobalamin from cob(II)yrinate a,c-diamide
Step 2 of 7: Corrinoid adenosyltransferase, gene BQ2027_MB1347C, UniProt P64804, EC 2.5.1.17
  2 cob(II)yrinate a,c diamide + reduced [electron-transfer flavoprotein] + 2 ATP = 2 adenosylcob(III)yrinate a,c-diamide + 2 triphosphate + oxidized [electron-transfer flavoprotein] + 3 H(+) [RHEA:11528]
  2 cob(II)alamin + reduced [electron-transfer flavoprotein] + 2 ATP = 2 adenosylcob(III)alamin + 2 triphosphate + oxidized [electron-transfer flavoprotein] + 3 H(+) [RHEA:28671]
  Location: Cytoplasm
Step 7 of 7: Adenosylcobinamide-GDP ribazoletransferase, gene cobS (BQ2027_MB2231), UniProt Q7VEN6, EC 2.7.8.26
  alpha-ribazole + adenosylcob(III)inamide-GDP = adenosylcob(III)alamin + GMP + H(+) [RHEA:16049]
  alpha-ribazole 5'-phosphate + adenosylcob(III)inamide-GDP = adenosylcob(III)alamin 5'-phosphate + GMP + H(+) [RHEA:23560]
  Cofactors: Mg(2+)
  Location: Cell membrane; Multi-pass membrane protein
  Function: Joins adenosylcobinamide-GDP and alpha-ribazole to generate adenosylcobalamin (Ado-cobalamin). Also synthesizes adenosylcobalamin 5'-phosphate from adenosylcobinamide-GDP and alpha-ribazole 5'-phosphate.
  Evidence for the pathway: by sequence model
